Axon guidance

Organism: Homo sapiens
Source: Reactome R-HSA-422475; GO: axon guidance (GO:0007411)

Axon guidance / axon pathfinding is the process by which neurons send out axons to reach the correct targets. Growing axons have a highly motile structure at the growing tip called the growth cone, which senses the guidance cues in the environment through guidance cue receptors and responds by undergoing cytoskeletal changes that determine the direction of axon growth.
Guidance cues present in the surrounding environment provide the necessary directional information for the trip. These extrinsic cues have been divided into attractive or repulsive signals that tell the growth cone where and where not to grow.
Genetic and biochemical studies have led to the identification of highly conserved families of guidance molecules and their receptors that guide axons. These include netrins, Slits, semaphorins, and ephrins, and their cognate receptors, DCC and or uncoordinated-5 (UNC5), roundabouts (Robo), neuropilin and Eph. In addition, many other classes of adhesion molecules are also used by growth cones to navigate properly which include NCAM and L1CAM.
For review of axon guidance, please refer to Russel and Bashaw 2018, Chedotal 2019, Suter and Jaworski 2019).
Axon guidance cues and their receptors are implicated in cancer progression (Biankin et al. 2012), where they likely contribute to cell migration and angiogenesis (reviewed by Mehlen et al. 2011).
PMID: 31000796, 21326323, 29226467, 31467195, 23103869

Part of: Nervous system development
Sub-pathways:
- EPH-Ephrin signaling
- RET signaling
- Reelin signalling pathway
- Semaphorin interactions
- L1CAM interactions
- Signaling by ROBO receptors
- NCAM signaling for neurite out-growth
- Netrin-1 signaling

Participating genes (sub-pathways included) (518): ABL1, ABL2, ABLIM1, ABLIM2, ABLIM3, ACTB, ACTG1, ACTR2, ACTR3, ADAM10, ADRM1, AGAP2, AGRN, AKAP5, ALCAM, ANK1, ANK2, ANK3, AP2A1, AP2A2, AP2B1, AP2M1, AP2S1, APH1A, APH1B, ARHGAP35, ARHGAP39, ARHGEF11, ARHGEF12, ARHGEF28, ARHGEF7, ARPC1A, ARPC1B, ARPC2, ARPC3, ARPC4, ARPC5, ARTN, CACNA1C, CACNA1D, CACNA1G, CACNA1H, CACNA1I, CACNA1S, CACNB1, CACNB2, CACNB3, CACNB4, CAP1, CAP2, CASC3, CD24, CD72, CDC42, CDK5, CDK5R1, CFL1, CHL1, CLASP1, CLASP2, CLTA, CLTB, CLTC, CLTCL1, CNTN1, CNTN2, CNTN6, CNTNAP1, COL4A1, COL4A2, COL4A3, COL4A4, COL4A5, COL6A1, COL6A2, COL6A3, COL6A5, COL6A6, COL9A1, COL9A2, COL9A3, CREB1, CRMP1, CSNK2A1, CSNK2A2, CSNK2B, CUL2, CXCL12, CXCR4, DAB1, DAG1, DCC, DCX, DLG1, DLG3, DLG4, DNM1, DNM2, DNM3, DOCK1, DOK1, DOK2, DOK4, DOK5, DOK6, DPYSL2, DPYSL3, DPYSL4, DPYSL5, DSCAM, DSCAML1, EFNA1, EFNA2, EFNA3, EFNA4, EFNA5, EFNB1, EFNB2, EFNB3, EGFR, EIF4A3, EIF4G1, ELOB, ELOC, ENAH, EPHA1, EPHA10, EPHA2, EPHA3, EPHA4, EPHA5, EPHA6, EPHA7, EPHA8, EPHB1, EPHB2, EPHB3, EPHB4, EPHB6, ERBB2, ETF1, EVL, EZR, FARP2, FAU, FES, FGFR1, FLRT3, FRS2, FYN, GAB1, GAB2, GAP43, GDNF, GFRA1, GFRA2, GFRA3, GFRA4, GIT1, GPC1, GRB10, GRB2, GRB7, GRIN1, GRIN2B, GSK3B, GSPT1, GSPT2, HJV, HOXA2, HRAS, HSP90AA1, HSP90AB1, HSPA8, IRS2, ISL1, ITGA1, ITGA10, ITGA2, ITGA2B, ITGA5, ITGA9, ITGAV, ITGB1, ITGB3, ITSN1, J01866, KALRN, KCNQ2, KCNQ3, KIF4A, KIF4B, KRAS, L1CAM, LAMA1, LAMB1, LAMC1, LDB1, LHX2, LHX3, LHX4, LHX9, LIMK1, LIMK2, LYN, LYPLA2, M11167, MAGOH, MAGOHB, MAP2K1, MAP2K2, MAPK1, MAPK3, MAPK7, MET, MMP2, MMP9, MSI1, MSN, MYH10, MYH11, MYH14, MYH9, MYL12A, MYL12B, MYL6, MYL9, MYO10, MYO9B, NCAM1, NCAN, NCBP1, NCBP2, NCK1, NCK2, NCSTN, NELL2, NEO1, NFASC, NGEF, NRAS, NRCAM, NRP1, NRP2, NRTN, NTN1, NTN4, NUMB, PABPC1, PAK1, PAK2, PAK3, PAK4, PAK5, PAK6, PDLIM7, PFN1, PFN2, PIK3CA, PIK3CB, PIK3CD, PIK3R1, PIK3R2, PIK3R3, PIP5K1C, PITPNA, PLCG1, PLXNA1, PLXNA2, PLXNA3, PLXNA4, PLXNB1, PLXNB3, PLXNC1, PLXND1, PPP3CB, PRKACA, PRKACB, PRKACG, PRKAR2A, PRKCA, PRKCQ, PRNP, PSEN1, PSEN2, PSENEN, PSMA1, PSMA2, PSMA3, PSMA4, PSMA5, PSMA6, PSMA7, PSMB1, PSMB2, PSMB3, PSMB4, PSMB5, PSMB6, PSMB7, PSMC1, PSMC2, PSMC3, PSMC4, PSMC5, PSMC6, PSMD1, PSMD11, PSMD12, PSMD13, PSMD14, PSMD2, PSMD3, PSMD6, PSMD7, PSMD8, PSPN, PTK2, PTPN11, PTPRA, PTPRC, RAC1, RANBP9, RAP1GAP, RASA1, RBM8A, RBX1, RDX, RELN, RET, RGMA, RGMB, RHOA, RHOB, RHOC, RND1, RNPS1, ROBO1, ROBO2, ROBO3, ROBO3.1, ROCK1, ROCK2, RPL10, RPL10A, RPL10L, RPL11, RPL12, RPL13, RPL13A, RPL14, RPL15, RPL17, RPL18, RPL18A, RPL19, RPL21, RPL22, RPL22L1, RPL23, RPL23A, RPL24, RPL26, RPL26L1, RPL27, RPL27A, RPL28, RPL29, RPL3, RPL30, RPL31, RPL32, RPL34, RPL35, RPL35A, RPL36, RPL36A, RPL36AL, RPL37, RPL37A, RPL38, RPL39, RPL39L, RPL3L, RPL4, RPL41, RPL5, RPL6, RPL7, RPL7A, RPL8, RPL9, RPLP0, RPLP1, RPLP2, RPS10, RPS11, RPS12, RPS13, RPS14, RPS15, RPS15A, RPS16, RPS17, RPS18, RPS19, RPS2, RPS20, RPS21, RPS23, RPS24, RPS25, RPS26, RPS27, RPS27A, RPS27L, RPS28, RPS29, RPS3, RPS3A, RPS4X, RPS4Y1, RPS4Y2, RPS5, RPS6, RPS6KA1, RPS6KA2, RPS6KA3, RPS6KA4, RPS6KA5, RPS6KA6, RPS7, RPS8, RPS9, RPSA, RRAS, SCN10A, SCN11A, SCN1A, SCN1B, SCN2A, SCN2B, SCN3A, SCN3B, SCN4A, SCN4B, SCN5A, SCN7A, SCN8A, SCN9A, SDC2, SDCBP, SEM1, SEMA3A, SEMA3E, SEMA4A, SEMA4D, SEMA5A, SEMA6A, SEMA6D, SEMA7A, SH3GL2, SH3KBP1, SHANK3, SHC1, SHC3, SHTN1, SIAH1, SIAH2, SLIT1, SLIT2, SLIT3, SOS1, SOS2, SPTA1, SPTAN1, SPTB, SPTBN1, SPTBN2, SPTBN4, SPTBN5, SRC, SRGAP1, SRGAP2, SRGAP3, ST8SIA2, ST8SIA4, TIAM1, TLN1, TREM2, TRIO, TRPC1, TRPC3, TRPC4, TRPC5, TRPC6, TRPC7, TYROBP, UBA52, UBB, UBC, UNC5A, UNC5B, UNC5C, UNC5D, UPF2, UPF3A, UPF3B, USP33, V00589, VASP, VAV2, VAV3, VLDLR, WASL, X03205, YES1, ZSWIM8